NAA10: innate immunity interactions
Curated in InnateDB. Organism: Homo sapiens.

HIF1A interacts with NAA10 (physical association). anti tag coimmunoprecipitation, PMID 16288748; coimmunoprecipitation, epithelial cell of lung, large cell neuroendocrine carcinoma cell, PMID 18593917; affinity chromatography technology, PMID 16288748; affinity chromatography technology, PMID 16511565
MYC interacts with NAA10 (physical association; MYC rna). chromatin immunoprecipitation assays, epithelial cell of lung, large cell neuroendocrine carcinoma cell, PMID 18593917